Participants:
- octan-1-ol: CHEBI:16188; formula C8H18O, charge 0; SMILES CCCCCCCCO
- hexadecanoyl-CoA [palmitoyl-CoA(4−)]: CHEBI:57379; formula C37H62N7O17P3S, charge -4; SMILES CCCCCCCCCCCCCCCC(=O)SCCNC(=O)CCNC(=O)[C@H](O)C(C)(C)COP(=O)([O-])OP(=O)([O-])OC[C@H]1O[C@@H](n2cnc3c(N)ncnc32)[C@H](O)[C@@H]1OP(=O)([O-])[O-]
- octyl hexadecanoate [octyl palmitate]: CHEBI:84059; formula C24H48O2, charge 0; SMILES CCCCCCCCCCCCCCCC(=O)OCCCCCCCC
- CoA [coenzyme A(4−)]: CHEBI:57287; formula C21H32N7O16P3S, charge -4; SMILES CC(C)(COP(=O)([O-])OP(=O)([O-])OC[C@H]1O[C@@H](n2cnc3c(N)ncnc32)[C@H](O)[C@@H]1OP(=O)([O-])[O-])[C@@H](O)C(=O)NCCC(=O)NCCS
Reaction SMILES (left to right): CCCCCCCCO.CCCCCCCCCCCCCCCC(=O)SCCNC(=O)CCNC(=O)[C@H](O)C(C)(C)COP(=O)([O-])OP(=O)([O-])OC[C@H]1O[C@@H](N2C=NC3=C2N=CN=C3N)[C@H](O)[C@@H]1OP(=O)([O-])[O-]>>CCCCCCCCCCCCCCCC(=O)OCCCCCCCC.CC(C)(COP(=O)([O-])OP(=O)([O-])OC[C@H]1O[C@@H](N2C=NC3=C2N=CN=C3N)[C@H](O)[C@@H]1OP(=O)([O-])[O-])[C@@H](O)C(=O)NCCC(=O)NCCS
Status: approved, chemically balanced.

Enzymes curated in Swiss-Prot (2 proteins, 2 organisms):
- Mycobacterium tuberculosis (strain ATCC 25618 / H37Rv): papA5, Phthiocerol/phthiodiolone dimycocerosyl transferase (P9WIN5; physiological direction left-to-right; experimental; PMID:15070765)
- Petunia hybrida (Petunia): WS1, Medium-chain-alcohol O-fatty-acyltransferase (A3QME3; physiological direction left-to-right; experimental; PMID:17323080)

Literature: PMID:17323080, PMID:15070765

These participants make up RHEA:44064: octan-1-ol + hexadecanoyl-CoA = octyl hexadecanoate + CoA
Specific form of: a medium-chain primary fatty alcohol + a fatty acyl-CoA = a medium-chain alcohol wax ester + CoA (RHEA:85935)
